MNXR148504: dodecanoyl-[acyl-carrier-protein] hydrolase

Reaction: dodecanoate (MNXM402) + Acyl-carrier protein (MNXM740694) = Dodecanoyl-[acyl-carrier protein] (MNXM726234) + H2O (WATER)
Not balanced or not checked.
EC numbers: 3.1.2.14 (oleoyl-[acyl-carrier-protein] hydrolase); 3.1.2.21 (dodecanoyl-[acyl-carrier-protein] hydrolase)

The same reaction in each source database:
- KEGG R04014 (dodecanoyl-[acyl-carrier-protein] hydrolase): Dodecanoyl-[acyl-carrier protein] + H2O <=> Acyl-carrier protein + Dodecanoic acid
